PRPF6: pathway-derived functional interactions
Reactome functional interaction network. Organism: Homo sapiens.

- PRPF6 acts on [catalysis, same complex, shared input] ACIN1, AQR, BCAS2, BUD13, BUD31, CDC5L, CRNKL1, CTNNBL1, CWC15, CWC22, CWC27, DHX16, EIF4A3, GPKOW, HSPA8, ISY1, MFAP1, PLRG1, PNN, PPIE, PPIL1, PRCC, PRPF19, PRPF38A, RBM22, RBMX2, RNPS1, SAP18, SNIP1, SNW1, UBL5, WBP4, XAB2, ZMAT2.
- PRPF6 acts on [catalysis, shared input] CCDC12, PPIL2, PPIL3, RNF113A, ZNF830.
- PRPF6 acts on and is acted on by [catalysis, same complex, shared input] PQBP1, WBP11.
- PRPF6 is acted on by [expression control] CTCF, CTCFL, GABPA, MYC.
- PRPF6 is functionally linked, without direction, to [same complex, shared input] ALYREF, CCAR1, CDC40, CHERP, DDX39B, DDX42, DDX46, DDX5, DHX15, DHX9, DNAJC8, FUS, GTF2F1, GTF2F2, HNRNPA1, HNRNPA2B1, HNRNPA3, HNRNPC, HNRNPD, HNRNPF, HNRNPH1, HNRNPH2, HNRNPK, HNRNPL, HNRNPM, HNRNPR, HNRNPU, IK, MTREX, NCBP1, NCBP2, PCBP1, PCBP2, PDCD7, PHF5A, POLR2A, POLR2B, POLR2C, POLR2D, POLR2E, POLR2F, POLR2G, POLR2H, POLR2I, POLR2J, POLR2K, POLR2L, PRP4K, PRPF40A, PTBP1, PUF60, RBM10, RBM17, RBM25, RBM39, RBM5, RBMX, RNPC3, SF3A1, SF3A2, SF3A3, SF3B1, SF3B2, SF3B3, SF3B4, SF3B5, SF3B6, SMNDC1, SMU1, SNRNP25, SNRNP35, SNRNP48, SNRNP70, SNRPA, SNRPA1, SNRPB, SNRPB2, SNRPC, SNRPD1, SNRPD2, SNRPD3, SNRPE, SNRPF, SNRPG, SNRPN, SRRM1, SRRM2, SRRT, SRSF1, SRSF10, SRSF11, SRSF12, SRSF2, SRSF3, SRSF4, SRSF5, SRSF6, SRSF7, SRSF8, SRSF9, SUGP1, TCERG1, TRA2B, U2AF1, U2AF1L4, U2AF2, U2SURP, YBX1, ZCRB1, ZMAT5, ZRSR2.
- PRPF6 is functionally linked, without direction, to [same complex] CD2BP2, CLP1, CPSF1, CPSF2, CPSF3, CPSF4, CPSF6, CPSF7, CSTF1, CSTF2, CSTF2T, CSTF3, CWC25, DDX23, DHX38, EFTUD2, ELAVL1, ELAVL2, FIP1L1, HNRNPA0, HNRNPUL1, LSM2, LSM3, LSM4, LSM5, LSM6, LSM7, LSM8, NUDT21, PABPN1, PAPOLA, PCF11, PPIH, PRPF3, PRPF31, PRPF4, PRPF8, RBM42, SART1, SNRNP200, SNRNP27, SNRNP40, SNU13, SYMPK, TXNL4A, USP39, WDR33.
- PRPF6 is functionally linked, without direction, to [shared input] HTATSF1, PPP1R8.